Organism: Bos taurus (Bovine)

Member: Golgi-resident adenosine 3',5'-bisphosphate 3'-phosphatase, gene BPNT2, UniProt Q2KJ53, EC 3.1.3.7
  adenosine 3',5'-bisphosphate + H2O = AMP + phosphate [RHEA:10040]
  Cofactors: Mg(2+)
  Regulation: Strongly inhibited by lithium.
  Location: Golgi apparatus. Golgi apparatus, trans-Golgi network membrane; Single-pass type II membrane protein
  Evidence for the pathway: by similarity

Pathway: Sulfur metabolism in Bos taurus (Bovine).
